One subsystem of Published model iMA945, a genome-scale metabolic model of an organism that the file does not name: 44 reactions.
The model file names no subsystems; reactions are grouped by the subsystem or pathway that their identifiers have in BiGG, VMH, KEGG or MetaCyc, so a group may be only a fragment of its pathway.

reaction | equation | compartment | EC | gene rule | PMID
ATP synthase (four protons for one ATP) (periplasm) | adp [cytoplasm] + 4 h [periplasm] + pi [cytoplasm] <=> atp [cytoplasm] + h2o [cytoplasm] + 3 h [cytoplasm] | several | 3.6.3.14 | - | -
gamma-butyrobetainyl-CoA: carnitine CoA transferase | bbtcoa + crn <=> crncoa + gbbtn | cytoplasm | 2.8.3.21 | - | -
carnitine-CoA racemase | crncoa <=> crnDcoa | cytoplasm | 5.1.1 | - | -
crotonobetainyl-CoA: carnitine CoA transferase | crn + ctbtcoa <=> crncoa + ctbt | cytoplasm | 2.8.3.21 | - | -
Carnityl-CoA dehydratse | crncoa <=> ctbtcoa + h2o | cytoplasm | 4.2.1.149 | - | -
Crotonobetaine-CoA Ligase | atp + coa + ctbt => adp + ctbtcoa + pi | cytoplasm | - | - | -
Carnitine-CoA Ligase | atp + coa + crn => adp + crncoa + pi | cytoplasm | - | - | -
D-Carnitine-CoA Ligase | atp + coa + crn-D => adp + crnDcoa + pi | cytoplasm | - | - | -
NAD transhydrogenase | nad + nadph => nadh + nadp | cytoplasm | 1.6.1.1, 1.6.1.2, 1.6.1.3 | - | -
NAD(P) transhydrogenase (periplasm) | 2 h [periplasm] + nadh [cytoplasm] + nadp [cytoplasm] => 2 h [cytoplasm] + nad [cytoplasm] + nadph [cytoplasm] | several | 1.6.1.1 | - | -
thioredoxin reductase (NADPH) | h + nadph + trdox => nadp + trdrd | cytoplasm | 1.6.4.5, 1.8.1.9 | - | -
cytochrome oxidase bd (menaquinol-8: 2 protons) (periplasm) | 2 h [cytoplasm] + mql8 [cytoplasm] + 0.5 o2 [cytoplasm] => h2o [cytoplasm] + 2 h [periplasm] + mqn8 [cytoplasm] | several | - | - | -
Formate Dehydrogenase (menaquinone-8) (periplasm) | for [periplasm] + 2 h [cytoplasm] + mqn8 [cytoplasm] => co2 [cytoplasm] + h [periplasm] + mql8 [cytoplasm] | several | - | - | -
Dimethyl sulfoxide reductase (Menaquinol 8) | dmso + mql8 => dms + h2o + mqn8 | cytoplasm | - | - | -
glycerol-3-phosphate dehydrogenase (menaquinone-8) | glyc3p + mqn8 => dhap + mql8 | cytoplasm | - | - | -
Nitrate reductase (Menaquinol-8) (periplasm) | 2 h [cytoplasm] + mql8 [cytoplasm] + no3 [cytoplasm] => h2o [cytoplasm] + 2 h [periplasm] + mqn8 [cytoplasm] + no2 [cytoplasm] | several | - | - | -
Hydrogenase (menaquinone8: 2 protons) (periplasm) | h2 [cytoplasm] + 2 h [cytoplasm] + mqn8 [cytoplasm] => 2 h [periplasm] + mql8 [cytoplasm] | several | - | - | -
quinol monooxygenase (menaquinol 8) | mql8 + 2 o2 => 2 h + mqn8 + 2 o2s | cytoplasm | - | - | -
NADH dehydrogenase (menaquinone-8 & 0 protons) | h + mqn8 + nadh => mql8 + nad | cytoplasm | - | - | -
Trimethylamine N-oxide reductase (menaquinol 8) | h + mql8 + tmao => h2o + mqn8 + tma | cytoplasm | - | - | -
NADH dehydrogenase (menaquinone-8 & 3 protons) (periplasm) | 4 h [cytoplasm] + mqn8 [cytoplasm] + nadh [cytoplasm] => 3 h [periplasm] + mql8 [cytoplasm] + nad [cytoplasm] | several | 1.6.5.3 | - | -
NADPH Quinone Reductase (Menaquinone-8) | h + mqn8 + nadph => mql8 + nadp | cytoplasm | - | - | -
nitrite Reductase (NADH) | 5 h + 3 nadh + no2 => 2 h2o + 3 nad + nh4 | cytoplasm | 1.7.1.15, 1.7.1.4 | - | -
cytochrome oxidase bd (ubiquinol-8: 2 protons) (periplasm) | 2 h [cytoplasm] + 0.5 o2 [cytoplasm] + q8h2 [cytoplasm] => h2o [cytoplasm] + 2 h [periplasm] + q8 [cytoplasm] | several | - | - | -
formate dehydrogenase (quinone-8) (periplasm) | for [periplasm] + 2 h [cytoplasm] + q8 [cytoplasm] => co2 [cytoplasm] + h [periplasm] + q8h2 [cytoplasm] | several | - | - | -
cytochrome oxidase bo3 (ubiquinol-8: 4 protons) (periplasm) | 4 h [cytoplasm] + 0.5 o2 [cytoplasm] + q8h2 [cytoplasm] => h2o [cytoplasm] + 4 h [periplasm] + q8 [cytoplasm] | several | - | - | -
glycerol-3-phosphate dehydrogenase (ubiquinone-8) | glyc3p + q8 => dhap + q8h2 | cytoplasm | - | - | -
Nitrate reductase (Ubiquinol-8) (periplasm) | 2 h [cytoplasm] + no3 [cytoplasm] + q8h2 [cytoplasm] => h2o [cytoplasm] + 2 h [periplasm] + no2 [cytoplasm] + q8 [cytoplasm] | several | - | - | -
Glucose dehydrogenase (ubiquinone-8 as acceptor) (periplasm) | glc-D [periplasm] + h2o [periplasm] + q8 [cytoplasm] => glcn [periplasm] + h [periplasm] + q8h2 [cytoplasm] | several | - | - | -
quinol monooxygenase (Ubiquinol-8) | 2 o2 + q8h2 => 2 h + 2 o2s + q8 | cytoplasm | - | - | -
hydrogenase (ubiquinone-8: 2 protons) (periplasm) | h2 [cytoplasm] + 2 h [cytoplasm] + q8 [cytoplasm] => 2 h [periplasm] + q8h2 [cytoplasm] | several | - | - | -
D-lactate dehydrogenase | lac-D + q8 => pyr + q8h2 | cytoplasm | - | - | -
pyruvate oxidase | h2o + pyr + q8 => ac + co2 + q8h2 | cytoplasm | - | - | -
NADH dehydrogenase (ubiquinone-8 & 3 protons) (periplasm) | 4 h [cytoplasm] + nadh [cytoplasm] + q8 [cytoplasm] => 3 h [periplasm] + nad [cytoplasm] + q8h2 [cytoplasm] | several | 1.6.5.3 | - | -
NADH dehydrogenase (ubiquinone-8 ) | h + nadh + q8 => nad + q8h2 | cytoplasm | - | - | -
NADPH Quinone Reductase (Ubiquinone-8) | h + nadph + q8 => nadp + q8h2 | cytoplasm | - | - | -
succinate dehydrogenase (irreversible) | q8 + succ => fum + q8h2 | cytoplasm | - | - | -
Dimethyl sulfoxide reductase (Demethylmenaquinol 8) | 2dmmql8 + dmso => 2dmmq8 + dms + h2o | cytoplasm | - | - | -
glycerol-3-phosphate dehydrogenase (demethylmenaquinone-8) | 2dmmq8 + glyc3p => 2dmmql8 + dhap | cytoplasm | 1.1.99.5 | - | -
Trimethylamine N-oxide reductase (demethylmenaquinol 8) | 2dmmql8 + h + tmao => 2dmmq8 + h2o + tma | cytoplasm | - | - | -
Hydrogenase (Demethylmenaquinone-8: 2 protons) (periplasm) | 2dmmq8 [cytoplasm] + h2 [cytoplasm] + 2 h [cytoplasm] => 2dmmql8 [cytoplasm] + 2 h [periplasm] | several | 1.18.99.1 | - | -
NADH dehydrogenase (demethylmenaquinone-8 & 3 protons) (periplasm) | 2dmmq8 [cytoplasm] + 4 h [cytoplasm] + nadh [cytoplasm] => 2dmmql8 [cytoplasm] + 3 h [periplasm] + nad [cytoplasm] | several | 1.6.5.3 | - | -
NADH dehydrogenase (demethylmenaquinone-8 & 0 protons) | 2dmmq8 + h + nadh => 2dmmql8 + nad | cytoplasm | - | - | -
NADPH Quinone Reductase (2-Demethylmenaquinone-8) | 2dmmq8 + h + nadph => 2dmmql8 + nadp | cytoplasm | - | - | -

Subsystem: Oxidative Phosphorylation